Model of Udu function in DNA damage response
Udu Deficiency Activates DNA Damage Checkpoint. Chiaw-Hwee Lim, et al. Mol Biol Cell. 2009 Oct 1;20(19):4183-4193. PMC2754932, F6

Model of Udu function in DNA damage response. Udu may be required for DNA replication by interacting with MCM3 and MCM4. Without Udu, particularly its PAH-L and SANT-L domains, replication cannot proceed properly and DNA damage response is activated via Atm-Chk2-p53 pathway. However, the molecular mechanism leading to DNA damage response is not clear. Furthermore, it is unknown whether Udu has a more direct role in regulating p53 transcriptionally. The cell cycle defects found in udu mutants could be replication-linked, in addition to the effect of p53.
